Reaction: NADPH:4-nitroquinoline-N-oxide oxidoreductase
KEGG reaction R04229

## Equation
4-Nitroquinoline N-oxide + 2 NADPH + 2 H+ <=> 4-Hydroxyaminoquinoline N-oxide + 2 NADP+ + H2O

## Compounds
- H2O (C00001, H2O)
- NADPH (C00005, C21H30N7O17P3)
- NADP+ (C00006, C21H29N7O17P3)
- H+ (C00080, H)
- 4-Nitroquinoline N-oxide (C03474, C9H6N2O3)
- 4-Hydroxyaminoquinoline N-oxide (C04050, C9H8N2O2)

## Substrate-product pairs
- NADPH / NADP+ (RC00001)
- 4-Nitroquinoline N-oxide / 4-Hydroxyaminoquinoline N-oxide (RC00250)

## Enzymes
- nitroquinoline-N-oxide reductase (EC 1.7.1.9)

## Comment
- NADH (see R04228)

## Cross-references
- RHEA: 22479
